Relations between molecules in a Homo sapiens pathway from PathBank.
The pairs below are inferred automatically from reactions and complexes. Any citations are for those, not for the pair itself.

ALOX15 catalyses a step that precedes the step catalysed by GPX1 [PMID 1662607, 2217179, 2318885, 2377602, 2501828, 6816802 and 6 more].
ALOX5 catalyses a step that precedes the step catalysed by GPX1 [PMID 3006030, 3118366, 3164719, 6816802, 8428933, 10549853 and 3 more]; LTA4H [PMID 1897988, 2995393, 3006030, 3118366, 3164719, 6322165 and 13 more].
PLA2G4B catalyses a step that precedes the step catalysed by ALOX12, ALOX15, ALOX15B, ALOX5.
PTGDS catalyses a step that precedes the step catalysed by AKR1C3 [PMID 8093029].
PTGS1 catalyses a step that precedes the step catalysed by PTGES [PMID 1907252, 10922363, 11847219, 14511332]; PTGIS [PMID 1380156, 1907252, 2120373, 2491846, 4514999, 7947975 and 4 more]; PTGS2 [PMID 1380156, 4514999, 4521806, 4776443, 7947975, 9139685 and 9 more]; TBXAS1 [PMID 945611, 1380156, 1907252, 4514999, 7925341, 7947975 and 4 more].
PTGS2 catalyses a step that precedes the step catalysed by PTGES [PMID 1907252, 10922363, 11847219, 14511332, 16373578]; PTGIS [PMID 1380156, 1907252, 2120373, 2491846, 4514999, 7947975 and 5 more]; PTGS1 [PMID 1380156, 4514999, 4521806, 4776443, 7947975, 9139685]; TBXAS1 [PMID 945611, 1380156, 4514999, 7925341, 7947975, 9139685 and 4 more].
5-HPETE is consumed under control of ALOX5, GPX1.
Each of Lecithin, PC(14:0/20:4(5Z,8Z,11Z,14Z)), 1-myristoyl-sn-glycero-3-phosphocholine is consumed under control of PLA2G4B.
11,12-EET is consumed under control of EPHX2.
dioxygen is consumed under control of CYP2U1, CYP4A11, CYP4F8.
prostaglandin E2 is consumed under control of CBR1 [PMID 7005231, 18493841].
prostaglandin H2 is consumed under control of PRXL2B [PMID 18006499, 20950588]; PTGDS [PMID 20667974]; PTGES [PMID 10922363, 12835322, 18682561]; PTGIS [PMID 15115769, 17641676]; TBXAS1 [PMID 7925341, 11297515, 11465543, 18264100].
prostaglandin D2 is consumed under control of AKR1C3 [PMID 3862115, 15047184, 19010312, 19997560, 20036328].
15(S)-HPETE is consumed under control of CYP2C8; GPX1 [PMID 2501828].
leukotriene B4 is consumed under control of CYP4F2 [PMID 9539102, 9799565].
leukotriene A4 is consumed under control of LTA4H [PMID 2995393, 6490615]; LTC4S [PMID 7937884, 8052639].
arachidonic acid is consumed under control of ALOX12B [PMID 30258081]; ALOX12 [PMID 17027136]; ALOX15B, CYP2E1, CYP2J2, CYP2U1, CYP4F8, PLA2G4B; ALOX15 [PMID 8305483, 23872364]; ALOX5 [PMID 18295198, 18951527, 30258081]; CYP2B6, CYP2C8 [PMID 12675279]; CYP4A11, CYP4F3 [PMID 30259074]; PTGS1 [PMID 9266823, 10718109, 12538810, 12545150, 16141368, 20933508]; PTGS2 [PMID 8621535, 9266823, 10718109, 12538810, 18297109, 21857970 and 1 more].
glutathione is consumed under control of GPX1 [PMID 10833429, 10919671, 12398934, 12829378, 23152058, 25047527]; LTC4S.
leukotriene C4 is consumed under control of GGT1 [PMID 6122208, 21447318].
prostaglandin G2 is consumed under control of PTGS1, PTGS2 [PMID 1380156, 4514999, 7947975, 9139685].
Each of 11H-14,15-EETA, 15H-11,12-EETA is consumed under control of CYP2C8.
Each of 14,15-EET, 5,6-EET, 8,9-EET is consumed under control of EPHX2 [PMID 12468260, 15096040].
5-HPETE is used to produce 5(S)-HETE, glutathione disulfide, leukotriene A4.
Each of Lecithin, PC(14:0/20:4(5Z,8Z,11Z,14Z)) is used to produce 1-myristoyl-sn-glycero-3-phosphocholine, arachidonic acid.
11,12-EET is used to produce (5Z,8Z,14Z)-11,12-dihydroxyicosatrienoic acid.
dioxygen is used to produce 20-HETE, water.
prostaglandin E2 is used to produce prostaglandin F2alpha [PMID 7005231, 18493841]; prostaglandin A2 [PMID 2717650, 5903721].
prostaglandin I2 is used to produce 6-oxoprostaglandin F1alpha [PMID 15115769].
prostaglandin H2 is used to produce prostaglandin E2 [PMID 10922363, 12835322, 18682561]; prostaglandin I2 [PMID 15115769, 17641676]; prostaglandin F2alpha [PMID 10622721, 14979715, 16475787, 18006499, 20950588]; prostaglandin D2 [PMID 11672424, 12627223, 20667974]; thromboxane A2 [PMID 7925341, 11465543].
prostaglandin D2 is used to produce prostaglandin J2 [PMID 11907120]; 11-epi-prostaglandin F2alpha [PMID 3862115, 15047184].
12(S)-HPETE is used to produce 12(S)-HETE [PMID 6816802, 8428933, 11115402]; 12-oxo-ETE.
thromboxane A2 is used to produce thromboxane B2 [PMID 1059088, 11297515].
15(S)-HPETE is used to produce 15(S)-HETE [PMID 2501828]; 11H-14,15-EETA, 15H-11,12-EETA, 5,6-Ep-15S-HETE, glutathione disulfide.
20-hydroxy-leukotriene B4 is used to produce 20-hydroxy-20-oxoleukotriene B4.
leukotriene B4 is used to produce 20-hydroxy-leukotriene B4 [PMID 9539102, 9799565]; 12-dehydro-leukotriene B4 [PMID 8394361, 8576264, 9461497].
leukotriene A4 is used to produce leukotriene B4 [PMID 2995393, 6490615]; leukotriene C4 [PMID 7937884, 8052639].
arachidonic acid is used to produce 11,12-EET, 12(R)-HPETE, 12(S)-HPETE, 14,15-EET, 15(S)-HPETE, 16(R)-HETE, 19(S)-HETE, 20-HETE, 5,6-EET, 5-HPETE, 8(S)-HPETE, 8,9-EET, 8beta-prostane, Lecithin, PC(14:0/20:4(5Z,8Z,11Z,14Z)), prostaglandin G2, water.
glutathione is used to produce 15(S)-HETE, 5(S)-HETE, glutathione disulfide, leukotriene C4.
leukotriene C4 is used to produce L-glutamic acid; leukotriene D4 [PMID 6122208, 21447318].
prostaglandin J2 is used to produce 13,14-dihydro-Delta(12)-prostaglandin J2 [PMID 11907120].
prostaglandin C2 is used to produce prostaglandin B2 [PMID 234423, 11301410].
prostaglandin G2 is used to produce prostaglandin H2 [PMID 1380156, 4514999, 7947975, 9139685].
prostaglandin A2 is used to produce prostaglandin C2 [PMID 234423, 11301410].
13,14-dihydro-Delta(12)-prostaglandin J2 is used to produce 15-deoxy-Delta(12,14)-prostaglandin J2 [PMID 11907120].
6-oxoprostaglandin F1alpha is used to produce 6-oxoprostaglandin E1.
5(S)-HETE is used to produce 5-oxo-ETE [PMID 1326548].
thromboxane B2 is used to produce 11-dehydro-thromboxane B2 [PMID 3461463, 3823488, 8200461].
8beta-prostane is used to produce 2,3-dinor-8-epi-prostaglandin F1alpha, 2,3-dinor-8-epi-prostaglandin F2alpha.
11H-14,15-EETA is used to produce 11,14,15-trihydroxy-(5Z,8Z,12E)-icosatrienoic acid.
12(R)-HPETE is used to produce 12(R)-HETE [PMID 6816802, 8428933, 11115402].
14,15-EET is used to produce (5Z,8Z,11Z)-14,15-dihydroxyicosatrienoic acid [PMID 12468260, 15096040].
15H-11,12-EETA is used to produce 11,12,15-THETA.
5,6-EET is used to produce 5,6-DHET [PMID 12468260, 15096040].
8(S)-HPETE is used to produce 8(S)-HETE.
8,9-EET is used to produce (5Z,11Z,14Z)-8,9-dihydroxyicosatrienoic acid [PMID 12468260, 15096040].
5,6-Ep-15S-HETE is used to produce leukotriene A4.
1-myristoyl-sn-glycero-3-phosphocholine is used to produce Lecithin, PC(14:0/20:4(5Z,8Z,11Z,14Z)).
AKR1C3 controls production of 11-epi-prostaglandin F2alpha [PMID 3862115, 15047184].
ALOX12 controls production of 12(S)-HPETE [PMID 2217179, 2318885, 2377602, 8334154].
ALOX12B controls production of 12(R)-HPETE [PMID 9618483].
ALOX15 controls production of 15(S)-HPETE [PMID 1662607, 8334154, 11839751, 17662651, 18570379].
ALOX15B controls production of 8(S)-HPETE.
ALOX5 controls production of 5-HPETE; leukotriene A4 [PMID 3006030, 3118366, 3164719].
CBR1 controls production of prostaglandin F2alpha [PMID 7005231, 18493841].
CYP2B6 controls production of 11,12-EET [PMID 8651708]; 14,15-EET, 5,6-EET, 8,9-EET [PMID 8631948, 8651708, 8913342, 11451964].
CYP2C8 controls production of 11,12,15-THETA, 11,14,15-trihydroxy-(5Z,8Z,12E)-icosatrienoic acid, 11H-14,15-EETA, 15H-11,12-EETA, 16(R)-HETE.
Each of CYP2E1, CYP2J2 controls production of 19(S)-HETE.
CYP2U1 controls production of 19(S)-HETE, water; 20-HETE [PMID 9618440, 12432928, 14660610, 15258110, 15611369].
CYP4A11 controls production of water; 20-HETE [PMID 9618440, 12432928, 14660610, 15258110, 15611369, 30259074].
CYP4F2 controls production of 20-hydroxy-leukotriene B4 [PMID 9539102, 9799565].
CYP4F3 controls production of 20-HETE [PMID 30259074].
CYP4F8 controls production of 20-HETE, water.
EPHX2 controls production of (5Z,11Z,14Z)-8,9-dihydroxyicosatrienoic acid, (5Z,8Z,11Z)-14,15-dihydroxyicosatrienoic acid, (5Z,8Z,14Z)-11,12-dihydroxyicosatrienoic acid, 5,6-DHET [PMID 12468260, 15096040].
GGT1 controls production of L-glutamic acid; leukotriene D4 [PMID 6122208, 21447318].
GPX1 controls production of 15(S)-HETE [PMID 2501828]; glutathione disulfide; 5(S)-HETE [PMID 6816802, 8428933, 10549853, 11115402].
LTA4H controls production of leukotriene B4 [PMID 2827578, 2995393, 6490615, 17371808, 20840853].
LTC4S controls production of leukotriene C4 [PMID 7937884, 8052639, 10666225].
PLA2G4B controls production of 1-myristoyl-sn-glycero-3-phosphocholine, Lecithin, PC(14:0/20:4(5Z,8Z,11Z,14Z)), arachidonic acid.
PRXL2B controls production of prostaglandin F2alpha [PMID 18006499, 20950588].
PTGDS controls production of prostaglandin D2 [PMID 20667974].
PTGES controls production of prostaglandin E2 [PMID 10922363, 12835322, 17369862, 18682561, 19428335, 20042640].
PTGIS controls production of prostaglandin I2 [PMID 15115769, 17641676].
Each of PTGS1, PTGS2 controls production of prostaglandin H2 [PMID 1380156, 4514999, 7947975, 9139685]; prostaglandin G2 [PMID 4521806, 4776443].
TBXAS1 controls production of thromboxane A2 [PMID 7925341, 11465543].
Each of 5-HPETE, 15(S)-HPETE, leukotriene A4 reacts with glutathione.
dioxygen reacts with arachidonic acid.
arachidonic acid reacts with 1-myristoyl-sn-glycero-3-phosphocholine.

Genes (29): AKR1C3, ALOX12, ALOX12B, ALOX15, ALOX15B, ALOX5, CBR1, CYP2B6, CYP2C8, CYP2E1, CYP2J2, CYP2U1, CYP4A11, CYP4F2, CYP4F3, CYP4F8, EPHX2, GGT1, GPX1, LTA4H, LTC4S, PLA2G4B, PRXL2B, PTGDS, PTGES, PTGIS, PTGS1, PTGS2, TBXAS1
Small molecules (65): (5Z,11Z,14Z)-8,9-dihydroxyicosatrienoic acid; (5Z,8Z,11Z)-14,15-dihydroxyicosatrienoic acid; (5Z,8Z,14Z)-11,12-dihydroxyicosatrienoic acid; 1-myristoyl-sn-glycero-3-phosphocholine; 11,12,15-THETA; 11,12-EET; 11,14,15-trihydroxy-(5Z,8Z,12E)-icosatrienoic acid; 11-dehydro-thromboxane B2; 11-epi-prostaglandin F2alpha; 11H-14,15-EETA; 12(R)-HETE; 12(R)-HPETE; 12(S)-HETE; 12(S)-HPETE; 12-dehydro-leukotriene B4; 12-oxo-ETE; 13,14-dihydro-Delta(12)-prostaglandin J2; 14,15-EET; 15(S)-HETE; 15(S)-HPETE; 15-deoxy-Delta(12,14)-prostaglandin J2; 15H-11,12-EETA; 16(R)-HETE; 19(S)-HETE; 2,3-dinor-8-epi-prostaglandin F1alpha; 2,3-dinor-8-epi-prostaglandin F2alpha; 20-HETE; 20-hydroxy-20-oxoleukotriene B4; 20-hydroxy-leukotriene B4; 5(S)-HETE; 5,6-DHET; 5,6-EET; 5,6-Ep-15S-HETE; 5-HPETE; 5-oxo-ETE; 6-oxoprostaglandin E1; 6-oxoprostaglandin F1alpha; 8(S)-HETE; 8(S)-HPETE; 8,9-EET; 8beta-prostane; L-glutamic acid; Lecithin; PC(14:0/20:4(5Z,8Z,11Z,14Z)); arachidonic acid; dioxygen; glutathione; glutathione disulfide; leukotriene A4; leukotriene B4; leukotriene C4; leukotriene D4; prostaglandin A2; prostaglandin B2; prostaglandin C2; prostaglandin D2; prostaglandin E2; prostaglandin F2alpha; prostaglandin G2; prostaglandin H2; prostaglandin I2; prostaglandin J2; thromboxane A2; thromboxane B2; water

Pathway: Acetaminophen Action Pathway